MNXR192168: 3alpha,7alpha-dihydroxy-5beta-cholestanate:CoA ligase (AMP-forming)

Reaction: (25R)-3alpha,7alpha-dihydroxy-5beta-cholestan-26-oyl-CoA + diphosphate + H(+) + AMP = 3alpha,7alpha-Dihydroxy-5beta-cholestanate + ATP + CoA
Mass and charge balanced.
Compounds:
- (25R)-3alpha,7alpha-dihydroxy-5beta-cholestan-26-oyl-CoA (MNXM1104095; chebi:58752), C48H76N7O19P3S, charge -4, SMILES C[C@H](CCC[C@@H](C)[C@H]1CC[C@H]2[C@@H]3[C@H](O)C[C@@H]4C[C@H](O)CC[C@]4(C)[C@H]3CC[C@]12C)C(=O)SCCNC(=O)CCNC(=O)[C@H](O)C(C)(C)COP(=O)([O-])OP(=O)([O-])OC[C@H]1O[C@@H](N2C=NC3=C2N=CN=C3N)[C@H](O)[C@@H]1OP(=O)([O-])[O-]
- diphosphate (MNXM11; chebi:33019), HO7P2, charge -3, SMILES [H]OP(=O)([O-])OP(=O)([O-])[O-]
- H(+) (MNXM1; mnx:PROTON), H, charge 1, SMILES [H+]
- AMP (MNXM728294; chebi:456215), C10H12N5O7P, charge -2, SMILES NC1=NC=NC2=C1N=CN2[C@@H]1O[C@H](COP(=O)([O-])[O-])[C@@H](O)[C@H]1O
- 3alpha,7alpha-Dihydroxy-5beta-cholestanate (MNXM1107210; keggC:C04554), C27H46O4, charge 0, SMILES CC(CCC[C@@H](C)C1CCC2C3C(CC[C@@]21C)[C@@]1(C)CC[C@@H](O)C[C@H]1C[C@H]3O)C(=O)O
- ATP (MNXM3; chebi:30616), C10H12N5O13P3, charge -4, SMILES NC1=NC=NC2=C1N=CN2[C@@H]1O[C@H](COP(=O)([O-])OP(=O)([O-])OP(=O)([O-])[O-])[C@@H](O)[C@H]1O
- CoA (MNXM727276; chebi:57287), C21H32N7O16P3S, charge -4, SMILES CC(C)(COP(=O)([O-])OP(=O)([O-])OC[C@H]1O[C@@H](N2C=NC3=C2N=CN=C3N)[C@H](O)[C@@H]1OP(=O)([O-])[O-])[C@@H](O)C(=O)NCCC(=O)NCCS
EC numbers: 6.2.1.28 (3alpha,7alpha-dihydroxy-5beta-cholestanate--CoA ligase); 6.2.1.7 (cholate--CoA ligase)

The same reaction in each source database:
- KEGG R04507 (3alpha,7alpha-dihydroxy-5beta-cholestanate:CoA ligase (AMP-forming)): ATP + 3alpha,7alpha-Dihydroxy-5beta-cholestanate + CoA <=> AMP + Diphosphate + 3alpha,7alpha-Dihydroxy-5beta-cholestanoyl-CoA
- KEGG R08738 (3alpha,7alpha-dihydroxy-5beta-cholestanate:CoA ligase (AMP-forming)): 3alpha,7alpha-Dihydroxy-5beta-cholestanate + ATP + CoA <=> (25R)-3alpha,7alpha-Dihydroxy-5beta-cholestanoyl-CoA + AMP + Diphosphate
